superpathway of phosphatidylcholine biosynthesis

Organism: Arabidopsis thaliana
Source: AraCyc PMN 17

Identifier: PWY4FS-5
Sub-pathways: phosphatidylcholine biosynthesis IV; phosphatidylcholine biosynthesis III; phosphatidylcholine biosynthesis II; phosphatidylcholine biosynthesis I

Steps:
[phosphatidylcholine biosynthesis IV]
1. S-adenosyl-L-methionine + O-phosphoethanolamine => H+ + S-adenosyl-L-homocysteine + N-methylethanolamine phosphate (EC 2.1.1.103; 2.1.1.103-RXN)
   enzyme: phosphoethanolamine N-methyltransferase, encoded by AT5G14430, AT1G48600, AT3G18000, AT1G04430, AT5G06050, AT1G73600, AT5G04060
2. S-adenosyl-L-methionine + N-methylethanolamine phosphate => H+ + N-dimethylethanolamine phosphate + S-adenosyl-L-homocysteine (EC 2.1.1.103; RXN-5642)
   enzyme: phosphoethanolamine N-methyltransferase, encoded by AT3G18000
3. H+ + N-dimethylethanolamine phosphate + CTP => CDP-N-dimethylethanolamine + pyrophosphate (EC 2.7.7; RXN4FS-3)
   no enzyme is linked to this step in the database
4. CDP-N-dimethylethanolamine + a 1,2-diacyl-sn-glycerol => a phosphatidyl-N-dimethylethanolamine + CMP + H+ (EC 2.7.8; RXN4FS-4)
   no enzyme is linked to this step in the database
5. S-adenosyl-L-methionine + a phosphatidyl-N-dimethylethanolamine => a phosphatidylcholine + S-adenosyl-L-homocysteine + H+ (EC 2.1.1.71; RXN4FS-2)
   enzyme: phosphatidyl-N-dimethylethanolamine N-methyltransferase, encoded by PLMT (AT1G80860)
[phosphatidylcholine biosynthesis III]
6. H+ + N-methylethanolamine phosphate + CTP => CDP-N-methylethanolamine + pyrophosphate (EC 2.7.7.57; 2.7.7.57-RXN)
   no enzyme is linked to this step in the database
   follows step 1
7. CDP-N-methylethanolamine + a 1,2-diacyl-sn-glycerol => a phosphatidyl-N-methylethanolamine + CMP + H+ (EC 2.7.8; RXN4FS-1)
   no enzyme is linked to this step in the database
8. S-adenosyl-L-methionine + a phosphatidyl-N-methylethanolamine => a phosphatidyl-N-dimethylethanolamine + H+ + S-adenosyl-L-homocysteine (EC 2.1.1.71; 2.1.1.71-RXN)
   enzyme: phosphatidyl-N-methylethanolamine N-methyltransferase, encoded by PLMT (AT1G80860)
[phosphatidylcholine biosynthesis II]
9. S-adenosyl-L-methionine + N-dimethylethanolamine phosphate => H+ + phosphocholine + S-adenosyl-L-homocysteine (EC 2.1.1.103; RXN-5643)
   enzyme: phosphoethanolamine N-methyltransferase, encoded by AT3G18000
   follows step 2
10. H+ + phosphocholine + CTP => CDP-choline + pyrophosphate (EC 2.7.7.15; 2.7.7.15-RXN)
   enzyme: choline-phosphate cytidylyltransferase, encoded by AT4G15130, AT2G32260; evidence: PMID 19667100. Note: In cold-hardy plants, low temperature induces the expansion of cellular membranes which requires phospholipid biosynthesis including phosphatidylcholine (PC). CTP:phosphorylcholine cytidylyltransferase (CCT) is a key enzyme in PC biosynthesis. It was shown in Arabidopsis that CCT activity increased at low temperatures. The Arabidopsis genome has two CCT genes, CCT1 (At2G32260) and CCT2 (At4G15130). Either of the CCT genes was sufficient for the increased PC biosynthesis at low temperature, however by isogene-specific mechanisms: CCT2 gene expression was enhanced; whereas the membrane bound CCT1 protein activity was post-translationally regulated.
11. a 1,2-diacyl-sn-glycerol + CDP-choline <=> a phosphatidylcholine + CMP + H+ (EC 2.7.8.2; RXN-5781)
   enzyme: CDP-choline:1,2-diacylglycerol cholinephosphotransferase, encoded by ATAAPT2 (AT3G25585); inhibited by Ca2+, CMP (allosteric)
   enzyme: CDP-choline:1,2-diacylglycerol cholinephosphotransferase, encoded by AT1G13560; inhibited by CMP (allosteric), Ca2+
[phosphatidylcholine biosynthesis I]
12. choline + ATP => H+ + phosphocholine + ADP (EC 2.7.1.32; CHOLINE-KINASE-RXN)
   enzyme: choline kinase, encoded by AT4G09760, AT1G71697, AT1G74320

Genes (15): AT5G14430, PMEAMT, XPL1, AT1G04430, AT5G06050, AT1G73600, AT5G04060, PLMT, CCT2, CCT1, AAPT2, AAPT1, AT4G09760, CK1, AT1G74320
